Glycolysis and gluconeogenesis (SBML model, repository wikipathways/sr24-curation)

Glycolysis is the metabolic pathway that converts glucose C6H12O6, into pyruvate, CH3COCOO- and H+. The free energy released in this process is used to form the ATP and NADH. Gluconeogenesis is a metabolic pathway that results in the generation of glucose from non-carbohydrate carbon substrates such as pyruvate, lactate, glycerol, glucogenic amino acids, and fatty acids. Description adapted from [http://www.wikipedia.org Wikipedia].
Proteins on this pathway have targeted assays available via the [https://assays.cancer.gov/available_assays?wp_id=WP534 CPTAC Assay Portal]
Metabolic Process
[:b0fd4] RECTANGLE cannot be part of a complex. Skipping.

Compartments: Mitochondrion (size 1); default (size 1)

Species
- GCK: symbol species_0; in default; initial 0; GeneID 2645. Gck is mainly active in liver
- Triglyceride synthesis: symbol species_1; in default; initial 0
- MPC1: symbol species_2; in default; initial 0; GeneID 51660
- cb7c6: symbol species_3; in default; initial 0
- HK3: symbol species_4; in default; initial 0; GeneID 3101
- Aspartate [Mitochondrion]: symbol species_5; initial 0; HMDB HMDB0000191
- Pentose phosphate pathway: symbol species_6; in default; initial 0
- Dihydroxyacetone-P: symbol species_7; in default; initial 0; HMDB HMDB0001473
- FBP2: symbol species_8; in default; initial 0; GeneID 8789
- HK1: symbol species_9; in default; initial 0; GeneID 3098
- a26a8: symbol species_10; in default; initial 0
- SLC2A3: symbol species_11; in default; initial 0; GeneID 6515
- PGI: symbol species_12; in default; initial 0; EC 5.3.1.9. phosphoglucose isomerase (PGI)
- PFKP: symbol species_13; in default; initial 0; GeneID 5214
- SLC2A5: symbol species_14; in default; initial 0; GeneID 6518
- LDHA: symbol species_15; in default; initial 0; GeneID 3939
- Glucose-6P: symbol species_16; in default; initial 0; CHEBI:75052. Glucose-6-Phosphate (2-)
- f9a70: symbol species_17; in Mitochondrion; initial 0
- d645d: symbol species_18; in default; initial 0
- bebdc: symbol species_19; in default; initial 0
- Fructose 6P: symbol species_20; in default; initial 0; CHEBI:61527
- PCK1: symbol species_21; in default; initial 0; GeneID 5105
- PGAM2: symbol species_22; in default; initial 0; GeneID 5224
- Pyruvate [Mitochondrion]: symbol species_23; initial 0; HMDB HMDB0000243
- LDHC: symbol species_24; in default; initial 0; GeneID 3948
- GOT2: symbol species_25; in Mitochondrion; initial 0; GeneID 2806
- PGAM1: symbol species_26; in default; initial 0; GeneID 5223
- SLC2A4: symbol species_27; in default; initial 0; GeneID 6517
- Gluconeogenesis
Glycolysis: symbol species_28; in default; initial 0
- GPI: symbol species_29; in default; initial 0; GeneID 2821. glucose-6-phosphate isomerase
- DLAT: symbol species_30; in default; initial 0; GeneID 1737
- ad0b5: symbol species_31; in default; initial 0
- GAPDH: symbol species_32; in default; initial 0; Ensembl ENSG00000111640
- e13bc: symbol species_33; in Mitochondrion; initial 0
- PKM1: symbol species_34; in default; initial 0; GeneID 5315
- MDH2: symbol species_35; in Mitochondrion; initial 0; GeneID 4191
- DLD: symbol species_36; in default; initial 0; GeneID 1738
- ca349: symbol species_37; in default; initial 0
- ALDOC: symbol species_38; in default; initial 0; GeneID 230
- PFKL: symbol species_39; in default; initial 0; GeneID 5211
- Oxaloacetate [default]: symbol species_40; initial 0; HMDB HMDB0000223
- Glucose-6P (open): symbol species_41; in default; initial 0; CHEBI:57584. D-Glucose-6-Phosphate (2-) open form
- 3P-Glycerate: symbol species_42; in default; initial 0; HMDB HMDB0000807
- LDHB: symbol species_43; in default; initial 0; GeneID 3945
- HK2: symbol species_44; in default; initial 0; GeneID 3099
- ENO1: symbol species_45; in default; initial 0; GeneID 2023
- P-enolpyruvate: symbol species_46; in default; initial 0; HMDB HMDB0000263
- ENO3: symbol species_47; in default; initial 0; GeneID 2027
- LDHAL6B: symbol species_48; in default; initial 0; GeneID 92483
- 2P-Glycerate: symbol species_49; in default; initial 0; HMDB HMDB0000362
- Oxaloacetate [Mitochondrion]: symbol species_50; initial 0; HMDB HMDB0000223
- b5d1f: symbol species_51; in default; initial 0
- Fructose 6P (open): symbol species_52; in default; initial 0; CHEBI:57579. fructose-6-phosphate (2-) open form
- MDH1: symbol species_53; in default; initial 0; GeneID 4190
- G6PC: symbol species_54; in default; initial 0; GeneID 2538. Not present in brain and muscle, so those organs can not produce their own glucose in the gluconeogenesis pathway
- ALDOB: symbol species_55; in default; initial 0; GeneID 229
- Fructose-1,6BP: symbol species_56; in default; initial 0; HMDB HMDB0001058
- ALDOA: symbol species_57; in default; initial 0; GeneID 226
- ENO2: symbol species_58; in default; initial 0; GeneID 2026
- ebf7e: symbol species_59; in default; initial 0
- PGK1: symbol species_60; in default; initial 0; GeneID 5230
- FBP1: symbol species_61; in default; initial 0; GeneID 2203
- PC: symbol species_62; in Mitochondrion; initial 0; GeneID 5091
- Glucose: symbol species_63; in default; initial 0; HMDB HMDB0000122
- Lactate: symbol species_64; in default; initial 0; HMDB HMDB0000190
- Malate [Mitochondrion]: symbol species_65; initial 0; HMDB HMDB0000744
- e189e: symbol species_66; in default; initial 0
- GOT1: symbol species_67; in default; initial 0; GeneID 2805
- PDHA1: symbol species_68; in default; initial 0; GeneID 5160
- 1,3BP-Glycerate: symbol species_69; in default; initial 0; HMDB HMDB0001270
- Pyruvate [default]: symbol species_70; initial 0; HMDB HMDB0000243
- Glycogen metabolism: symbol species_71; in default; initial 0
- PGK2: symbol species_72; in default; initial 0; GeneID 5232
- MPC2: symbol species_73; in default; initial 0; GeneID 25874
- PKLR: symbol species_74; in default; initial 0; GeneID 5313
- PFKM: symbol species_75; in default; initial 0; GeneID 5213
- Acetyl-CoA: symbol species_76; in Mitochondrion; initial 0; HMDB HMDB0001206
- Malate [default]: symbol species_77; initial 0; HMDB HMDB0000744
- SLC2A2: symbol species_78; in default; initial 0; GeneID 6514
- SLC2A1: symbol species_79; in default; initial 0; GeneID 6513
- TPI1: symbol species_80; in default; initial 0; GeneID 7167
- PKM2: symbol species_81; in default; initial 0; GeneID 5315
- Glyceraldehyde 3P: symbol species_82; in default; initial 0; HMDB HMDB0001112
- TCA cycle: symbol species_83; in Mitochondrion; initial 0
- Aspartate [default]: symbol species_84; initial 0; HMDB HMDB0000191
- e4a6d: symbol species_85; in default; initial 0

Reactions
1. a2e86 (biochemical reaction): Malate [Mitochondrion] => Oxaloacetate [Mitochondrion]
   catalyst: MDH2
2. de534 (biochemical reaction): Fructose-1,6BP => Fructose 6P
   catalyst: b5d1f
3. e232b (biochemical reaction): Glucose-6P => Glucose-6P (open)
   catalyst: PGI
4. d7f59 (biochemical reaction): P-enolpyruvate => 2P-Glycerate
   catalyst: bebdc
5. f2293 (biochemical reaction): 2P-Glycerate => 3P-Glycerate
   catalyst: ebf7e
6. a7962 (biochemical reaction): Pyruvate [default] => Pyruvate [Mitochondrion]
   catalyst: f9a70
7. dceab (biochemical reaction): Glucose-6P => Glycogen metabolism
8. da548 (biochemical reaction): 1,3BP-Glycerate => 3P-Glycerate
   catalyst: a26a8
9. baa72 (biochemical reaction): Glucose-6P => Glucose
   catalyst: G6PC
10. ac25d (biochemical reaction): Glucose-6P (open) => Fructose 6P (open)
   catalyst: PGI
11. f94fb (biochemical reaction): Fructose-1,6BP => Glyceraldehyde 3P + Dihydroxyacetone-P
   catalyst: ca349
12. c4ad7 (biochemical reaction): Glucose => Glucose-6P
   catalyst: ad0b5
13. ba23e (biochemical reaction): Acetyl-CoA => TCA cycle
14. ba365 (biochemical reaction): Glucose => Glucose
   stimulator: d645d
15. fb617 (biochemical reaction): 3P-Glycerate => 1,3BP-Glycerate
   catalyst: a26a8
16. c96e5 (biochemical reaction): P-enolpyruvate => Pyruvate [default]
   catalyst: cb7c6
17. eac87 (biochemical reaction): Fructose 6P (open) => Fructose 6P
   catalyst: PGI
18. bd657 (biochemical reaction): Lactate => Pyruvate [default]
   catalyst: e189e
19. f6b40 (biochemical reaction): Oxaloacetate [default] => Aspartate [default]
   catalyst: GOT1
20. d6bda (biochemical reaction): 3P-Glycerate => 2P-Glycerate
   catalyst: ebf7e
21. a82c6 (biochemical reaction): Pyruvate [Mitochondrion] => Acetyl-CoA
   catalyst: e13bc
22. a525b (biochemical reaction): Fructose 6P => Fructose-1,6BP
   catalyst: e4a6d
23. idaec1e20e (biochemical reaction): Glucose-6P => Fructose 6P
24. b296a (biochemical reaction): Aspartate [Mitochondrion] => Oxaloacetate [Mitochondrion]
   catalyst: GOT2
25. c61c6 (biochemical reaction): Dihydroxyacetone-P => Triglyceride synthesis
26. c5d08 (biochemical reaction): Glyceraldehyde 3P => 1,3BP-Glycerate
   catalyst: GAPDH
27. c5bcc (biochemical reaction): 2P-Glycerate => P-enolpyruvate
   catalyst: bebdc
28. eebba (biochemical reaction): Glyceraldehyde 3P => Dihydroxyacetone-P
29. idc4747d5 (biochemical reaction): Glyceraldehyde 3P => Fructose-1,6BP
   catalyst: ca349
30. c430a (biochemical reaction): Pyruvate [Mitochondrion] => Oxaloacetate [Mitochondrion]
   catalyst: PC
31. ea8dd (biochemical reaction): Glucose => Glucose
   stimulator: d645d
32. eb4c7 (biochemical reaction): Oxaloacetate [Mitochondrion] => Aspartate [Mitochondrion]
   catalyst: GOT2
33. bb254 (biochemical reaction): Oxaloacetate [default] => Malate [default]
   catalyst: MDH1
34. f18e0 (biochemical reaction): Aspartate [default] => Oxaloacetate [default]
   catalyst: GOT1
35. f15fe (biochemical reaction): Glucose-6P <=> Pentose phosphate pathway
36. f3159 (biochemical reaction): Oxaloacetate [default] => P-enolpyruvate
   catalyst: PCK1
37. bebf9 (biochemical reaction): 1,3BP-Glycerate => Glyceraldehyde 3P
   catalyst: GAPDH
38. b2208 (biochemical reaction): Malate [default] <=> Malate [Mitochondrion]
39. e3c06 (biochemical reaction): Dihydroxyacetone-P => Glyceraldehyde 3P
   catalysts: TPI1
40. f3a78 (biochemical reaction): Pyruvate [default] => Lactate
   catalyst: e189e
41. b6539 (biochemical reaction): Malate [default] => Oxaloacetate [default]
   catalyst: MDH1
42. d6411 (biochemical reaction): Fructose 6P => Glucose-6P
   catalyst: GPI
43. ecfe3 (catalysis): TCA cycle => Malate [Mitochondrion]
44. a040c (biochemical reaction): Oxaloacetate [Mitochondrion] => Malate [Mitochondrion]
   catalyst: MDH2
45. e00b1 (biochemical reaction): Aspartate [default] <=> Aspartate [Mitochondrion]